# Aldohexose 6-phosphate
KEGG compound C03251

Properties
- Formula: C6H13O9P
- Exact mass: 260.0297
- Mol weight: 260.14

Cross-references
- PubChem: 6118
- PDB-CCD: G6Q[PDBj]
- NIKKAJI: J166.116G
